Kinetic measurements of one enzymatic reaction
Opisthokonta: enzyme. Source: Modeling the cell division cycle: cdc2 and cyclin interactions (PMID 1831270).
  - forward direction
  - reverse direction

Reaction: pool <-> cyclin (SABIO-RK)